MNXR197707: all-trans-hexaprenyl diphosphate:4-hydroxybenzoate hexaprenyltransferase

Reaction: diphosphate (MNXM11) + 3-Hexaprenyl-4-hydroxybenzoate (MNXM1371537) = 4-hydroxybenzoate (MNXM164) + H(+) (MNXM1) + all-trans-hexaprenyl diphosphate (MNXM726465)
Mass and charge balanced.
Compounds:
- diphosphate (MNXM11; chebi:33019), HO7P2, charge -3, SMILES [H]OP(=O)([O-])OP(=O)([O-])[O-]
- 3-Hexaprenyl-4-hydroxybenzoate (MNXM1371537; keggC:C13425), C37H54O3, charge 0, SMILES CC(C)=CCC/C(C)=C/CC/C(C)=C/CC/C(C)=C/CC/C(C)=C/CC/C(C)=C/CC1=C(O)C=CC(C(=O)O)=C1
- 4-hydroxybenzoate (MNXM164; chebi:17879), C7H5O3, charge -1, SMILES O=C([O-])C1=CC=C(O)C=C1
- H(+) (MNXM1; mnx:PROTON), H, charge 1, SMILES [H+]
- all-trans-hexaprenyl diphosphate (MNXM726465; chebi:58179), C30H49O7P2, charge -3, SMILES CC(C)=CCC/C(C)=C/CC/C(C)=C/CC/C(C)=C/CC/C(C)=C/CC/C(C)=C/COP(=O)([O-])OP(=O)([O-])[O-]
EC numbers: 2.5.1.39 (4-hydroxybenzoate polyprenyltransferase)

The same reaction in each source database:
- KEGG R05616 (all-trans-hexaprenyl diphosphate:4-hydroxybenzoate hexaprenyltransferase): all-trans-Hexaprenyl diphosphate + 4-Hydroxybenzoate <=> 3-Hexaprenyl-4-hydroxybenzoate + Diphosphate
